Omd (MGI:MGI:1350918)
GO-CAM causal activity model. Organism: Mus musculus.

Other statements:
- Omd (located in extracellular matrix) [direct assay: PMID 14673660]